Antazoline H1-Antihistamine Immune Response Action Pathway (SMP0175096, PW176783)

Organism: Homo sapiens
Category: Metabolite Pathway / Drug Action

Proteins:
Nuclear factor NF-kappa-B p105 subunit (NFKB1, P19838); Inositol 1,4,5-trisphosphate receptor type 1 (ITPR1, Q14643); Protein kinase C alpha type (PRKCA, P17252); Voltage-dependent P/Q-type calcium channel subunit alpha-1A (CACNA1A, O00555); Voltage-dependent L-type calcium channel subunit beta-1 (CACNB1, Q02641); Voltage-dependent calcium channel subunit alpha-2/delta-2 (CACNA2D2, Q9NY47); Histamine H1 receptor (HRH1, P35367); Phospholipase

Genes in the diagram:
PRKCB, GNAQ, PLCB1

Compounds and other labels in the diagram:
Antazoline; Antigen; Calcium; diacylglycerol; Histamine; Inhibition; Inositol 1,4,5-trisphosphate; Phosphatidylinositol 4,5-bisphosphate; Protein

Description:
Antazoline is an antihistamine agent used for the symptomatic treatment of nasal congestion and allergic conjunctivitis. H1-antihistamines interfere with the agonist action of histamine at the H1 receptor and are administered to attenuate inflammatory process in order to treat conditions such as allergic rhinitis, allergic conjunctivitis, and urticaria. H1-antihistamines act on H1 receptors in T-cells to inhibit the immune response, in blood vessels to constrict dilated blood vessels, and in smooth muscles of lungs and intestines to relax those muscles. H1-antihistamines interfere with the agonist action of histamine at the H1 receptor and are administered to attenuate inflammatory process in order to treat conditions such as allergic rhinitis, allergic conjunctivitis, and urticaria. Reducing the activity of the NF-κB immune response transcription factor through the phospholipase C and the phosphatidylinositol (PIP2) signalling pathways also decreases antigen presentation and the expression of pro-inflammatory cytokines, cell adhesion molecules, and chemotactic factors. Furthermore, lowering calcium ion concentration leads to increased mast cell stability which reduces further histamine release. First-generation antihistamines readily cross the blood-brain barrier and cause sedation and other adverse central nervous system (CNS) effects (e.g. nervousness and insomnia). Second-generation antihistamines are more selective for H1-receptors of the peripheral nervous system (PNS) and do not cross the blood-brain barrier. Consequently, these newer drugs elicit fewer adverse drug reactions.

References:
PMID 22035879, PMID 7913608, PMID 2174351, PMID 29126136, PMID 11118617, PMID 10760467, PMID 9628581, PMID 7945203, PMID 7852357, PMID 7500840, PMID 11176968, PMID 10049321, PMID 8898206, PMID 1385409, PMID 1309651, PMID 7916667, PMID 9880589, PMID 10766861